Pathway figure: NLRP3-Dependent Pyroptosis: A Candidate Therapeutic Target for Depression
Paper: NLRP3-Dependent Pyroptosis: A Candidate Therapeutic Target for Depression. Teng Wan, et al. Front Cell Neurosci. 2022;16:863426. PMC9204297, F3
Possible Homo sapiens genes, matched automatically to the figure's text: CS, BDNF, NLRP3, CD36, TLR2, TLR4, GSDMD, TRPV4

Caption: Relationship between NLRP3-dependent pyroptosis and depression. In different models of stress-induced depression, NLRP3 inflammasome activation can worsen depression-like behaviour by inducing pyroptosis and triggering neuroinflammation. Hyperglycemia and X-ray can induce ROS production, which leads to NLRP3 inflammasome activation in hippocampal neurons. CS-induced glucocorticoid antagonism promotes NLRP3 inflammasome activation. hUC-MSCs reduce C3aR, which attenuated NLRP3 activation. SIM inhibits hippocampal microglia and NLRP3 inflammasome activation by suppressing the expression of P2X7R, TLR2, and TLR4. Ca(2+) disturbance caused by P2X7R and TRPV4 dysfunction can activate CaMKII and then promote NLRP3 inflammasome activation. Monosodium glutamate can upregulate GSDMD. These will lead to NLRP3-dependent pyroptosis and depression-like manifestations. NLRP3 inflammasome signaling is downregulated in CD36(-/-) mice. The TRPV4 inhibitor HC067047 inhibits hippocampal glial cell activation and NLRP3 inflammasome expression. NLRP3 activation promotes ET-1 release and thus reduces ETBR expression. DaPa maintains the blood–brain barrier integrity by regulating the NLRP3/ET-1/E B TR/BDNF/ZO-1 axis. Ganoderic acid A inhibits NLRP3 activation by upregulating FXR in mice. NU9065, rapamycin, memantine, MOOs, catalpol, PDE4 inhibitors, KXS, AF, SPJ, minocycline, and dexmedetomidine can also inhibit NLRP3 activation. Dexmedetomidine can also inhibit the activation of NLRP3 inflammasomes. The antidepressants fluoxetine, paroxetine, and mianserin induce autophagy and thus inhibit NLRP3 activation. Isoliquiritin inhibits NLRP3 activation by upregulating miRNA-27a. DMF reduces NLRP3 levels by inhibiting the NF-κB signaling pathway. VX-765, CORM-3, and rifampicin can reduce depression by inhibiting caspase-1/11. Downregulation of NLRP3-dependent pyroptosis-related pathways alleviates depression-like behaviors. CS, cigarette smoke; CUMS, chronic unpredictable mild stress; hUC-MSCs, human umbilical cord mesenchymal stromal cells; C3aR, neuronal complement C3 receptors; SIM, simvastatin; ET, endothelin; DaPa, dapagliflozin; BDNF, brain-derived neurotrophic factor; ZO-1, zonula occludens 1; TRPV4, transient receptor potential vanilloid 4; MOOs, Morinda officinalis oligosaccharides; FXR, farnesoid X receptor; AF, albiflorin; SPJ, saponins from Panax japonicus; DMF, dimethyl fumarate; PDE4, phosphodiesterase-4; KXS, Kai Xin San.
